Reaction: H(+) [side 1] + ADP [side 1] + beta-L-arabinofuranose [side 1] + phosphate [side 1] = ATP [side 1] + beta-L-arabinofuranose [side 2] + H2O [side 1]
Mass and charge balanced. Transport between compartments.

The same reaction in each source database:
- ModelSEED: H2O [inside] + ATP [inside] + beta-L-Arabinose [outside] = ADP [inside] + Phosphate [inside] + H+ [inside] + beta-L-Arabinose [inside]

Names: monosaccharide-transporting ATPase; 3.6.3.17-RXN.ce.metaexp.CPD-12046_CPD-12046; ATP phosphohydrolase (monosaccharide-importing)
EC numbers: 3.6.3.17 (Transferred entry: 7.5.2.8)
Source identifiers: ModelSEED rxn18392
MetaNetX MNXR174714
